Type: protein
Organism: Homo sapiens

Targets:
[this protein] up-regulates the activity of GNA12 by binding. PMID 31160049, PMID 35302493
[this protein] up-regulates the activity of GNA13 by binding. PMID 35302493
[this protein] up-regulates the activity of GNA14 by binding. PMID 31160049
[this protein] up-regulates the activity of GNA15 by binding. PMID 37742189, PMID 35302493, PMID 31160049
[this protein] up-regulates the activity of GNAI1 by binding. PMID 31160049, PMID 35302493
[this protein] up-regulates the activity of GNAI2 by binding. PMID 35302493
[this protein] up-regulates the activity of GNAI3 by binding. PMID 31160049
[this protein] up-regulates the activity of GNAO1 by binding. PMID 37742189, PMID 35302493, PMID 31160049
[this protein] up-regulates the activity of GNAQ by binding. PMID 37742189, PMID 31160049
[this protein] up-regulates the activity of GNAZ by binding. PMID 31160049, PMID 35302493

Regulator: HTR2C
Identifier: P28335
Protein name: 5-hydroxytryptamine receptor 2C